Organism: Nitrobacter winogradskyi (strain ATCC 25391 / DSM 10237 / CIP 104748 / NCIMB 11846 / Nb-255)

Sub-pathway: coproporphyrinogen-III from 5-aminolevulinate
Step 2 of 4: Porphobilinogen deaminase, gene hemC (Nwi_0471), UniProt Q3SVF3, EC 2.5.1.61
  4 porphobilinogen + H2O = hydroxymethylbilane + 4 NH4(+) [RHEA:13185]
  Cofactors: dipyrromethane
  Function: Tetrapolymerization of the monopyrrole PBG into the hydroxymethylbilane pre-uroporphyrinogen in several discrete steps.
  Evidence for the pathway: by sequence model

Pathway: protoporphyrin-IX biosynthesis (porphyrin-containing compound metabolism) in Nitrobacter winogradskyi (strain ATCC 25391 / DSM 10237 / CIP 104748 / NCIMB 11846 / Nb-255).
